Participants:
- a 3-O-{beta-D-Gal-(1->4)-beta-D-GlcNAc-(1->6)-[beta-D-Gal-(1->3)]-alpha-D-GalNAc}-L-threonyl-[protein]: GENERIC:19815; reactive part a 3-O-{beta-D-Gal-(1->4)-beta-D-GlcNAc-(1->6)-[beta-D-Gal-(1->3)]-alpha-D-GalNAc}-L-threonine residue (CHEBI:232080)
- CMP-N-acetyl-beta-neuraminate [CMP-N-acetyl-β-neuraminate(2−)]: CHEBI:57812; formula C20H29N4O16P, charge -2; SMILES CC(=O)N[C@H]1[C@H]([C@H](O)[C@H](O)CO)O[C@](OP(=O)([O-])OC[C@H]2O[C@@H](n3ccc(N)nc3=O)[C@H](O)[C@@H]2O)(C(=O)[O-])C[C@@H]1O
- a 3-O-{alpha-Neu5Ac-(2->3)-beta-D-Gal-(1->4)-beta-D-GlcNAc-(1->6)-[beta-D-Gal-(1->3)]-alpha-D-GalNAc}-L-threonyl-[protein]: GENERIC:19816; reactive part a 3-O-{alpha-Neu5Ac-(2->3)-beta-D-Gal-(1->4)-beta-D-GlcNAc-(1->6)-[beta-D-Gal-(1->3)]-alpha-D-GalNAc}-L-threonine residue (CHEBI:232079)
- CMP [cytidine 5'-monophosphate(2−)]: CHEBI:60377; formula C9H12N3O8P, charge -2; SMILES Nc1ccn([C@@H]2O[C@H](COP(=O)([O-])[O-])[C@@H](O)[C@H]2O)c(=O)n1
- H(+) [hydron]: CHEBI:15378; formula H, charge 1; SMILES [H+]
Reaction SMILES (left to right): *N[C@H](C(*)=O)[C@@H](C)O[C@H]1O[C@H](CO[C@@H]2O[C@H](CO)[C@@H](O[C@@H]3O[C@H](CO)[C@H](O)[C@H](O)[C@H]3O)[C@H](O)[C@H]2NC(C)=O)[C@H](O)[C@H](O[C@@H]2O[C@H](CO)[C@H](O)[C@H](O)[C@H]2O)[C@H]1NC(C)=O.[H][C@@]1([C@H](O)[C@H](O)CO)O[C@](OP(=O)([O-])OC[C@H]2O[C@@H](N3C=CC(N)=NC3=O)[C@H](O)[C@@H]2O)(C(=O)[O-])C[C@H](O)[C@H]1NC(C)=O>>*N[C@H](C(*)=O)[C@@H](C)O[C@H]1O[C@H](CO[C@@H]2O[C@H](CO)[C@@H](O[C@@H]3O[C@H](CO)[C@H](O)[C@H](O[C@]4(C(=O)[O-])C[C@H](O)[C@@H](NC(C)=O)[C@]([H])([C@H](O)[C@H](O)CO)O4)[C@H]3O)[C@H](O)[C@H]2NC(C)=O)[C@H](O)[C@H](O[C@@H]2O[C@H](CO)[C@H](O)[C@H](O)[C@H]2O)[C@H]1NC(C)=O.NC1=NC(=O)N([C@@H]2O[C@H](COP(=O)([O-])[O-])[C@@H](O)[C@H]2O)C=C1.[H+]
Status: approved, chemically balanced.

Literature: PMID:12770766

These participants make up RHEA:82123: a 3-O-{beta-D-Gal-(1->4)-beta-D-GlcNAc-(1->6)-[beta-D-Gal-(1->3)]-alpha-D-GalNAc}-L-threonyl-[protein] + CMP-N-acetyl-beta-neuraminate = a 3-O-{alpha-Neu5Ac-(2->3)-beta-D-Gal-(1->4)-beta-D-GlcNAc-(1->6)-[beta-D-Gal-(1->3)]-alpha-D-GalNAc}-L-threonyl-[protein] + CMP + H(+)
